Toll-6
Organism: Drosophila melanogaster
Protein name: Toll-like receptor 6

Ligands in cell-cell communication lists:
- NT1 (Neurotrophin 1): listed by FlyPhoneDB, FlyPhoneDB2; other; high rank; annotation
- spz5 (Protein spaetzle 5): listed by FlyPhoneDB, FlyPhoneDB2; other; high rank; annotation
- BthD (Selenoprotein BthD): listed by FlyPhoneDB2; other; low rank; prediction
- CG9849 (PRADC1-like protein): listed by FlyPhoneDB2; other; low rank; prediction
- Dsp1 (High mobility group protein DSP1): listed by FlyPhoneDB2; other; moderate rank; prediction
- EbpIII (Ejaculatory bulb-specific protein 3): listed by FlyPhoneDB2; other; low rank; prediction
- Npc2a (NPC intracellular cholesterol transporter 2 homolog a): listed by FlyPhoneDB2; other; low rank; prediction
- bnl: listed by FlyPhoneDB2; other; low rank; prediction